N-(7-hydroxy-5,6,7,8-tetrahydronaphthalen-1-yl)-3-(2-(piperidin-1-yl)-6-(trifluoromethyl)pyridin-3-yl)acrylamide
organism not stated, Comparative Toxicogenomics Database, MeSH C521703

Interactions in context:
- N-(7-hydroxy-5,6,7,8-tetrahydronaphthalen-1-yl)-3-(2-(piperidin-1-yl)-6-(trifluoromethyl)pyridin-3-yl)acrylamide binds to and results in decreased activity of TRPV1 protein (PMID 18774343)
